iECNA114_1301: Reactions with no subsystem
Organism: Escherichia coli NA114
6 reactions and 13 genes.

- Protein disulfide isomerase II (oxidized) + 2 Reduced glutathione → Protein disulfide isomerase II (reduced) + Oxidized glutathione in the periplasm. DsbC:glutathione thiotransferase, encoded by dsbC.
- Fused thiol:disulfide interchange protein (oxidized) + Reduced thioredoxin → Fused thiol:disulfide interchange protein (reduced) + Oxidized thioredoxin in the cytosol. DsbD reductase, encoded by (dipZ and trxC) or (dipZ and trxA).
- Periplasmic disulfide isomerase/thiol-disulphide oxidase (oxidized) + 2 Reduced glutathione → Periplasmic disulfide isomerase/thiol-disulphide oxidase (reduced) + Oxidized glutathione in the periplasm. DsbG:glutathione thiotransferase, encoded by dsbG.
- Glutaredoxin (oxidized) + 2 Reduced glutathione → Glutaredoxin (reduced) + Oxidized glutathione in the cytosol. Glutaredoxin reductase (EC 1.8.4.2), encoded by grxB or grxC or ydhD or grxA.
- H2O + Phosphonate → Hydrogen + Phosphate in the periplasm. Phosphonate hydrogenase (periplasm), encoded by phoA.
- Flavodoxin (oxidized) - obsolete + H+ + Nicotinamide adenine dinucleotide phosphate - reduced → Flavodoxin (reduced) - obsolete + Nicotinamide adenine dinucleotide phosphate in the cytosol. Flavodoxin reductase (NADPH) (EC 1.19.1.1), encoded by (fldA and fpr) or (fldB and fpr).